RHEA:71103: S-methylmercury-L-cysteine(out) + L-methionine(in) = S-methylmercury-L-cysteine(in) + L-methionine(out)

Left side:
- S-methylmercury-L-cysteine [methylmercury L-cysteine zwitterion] (outside): CHEBI:190186; formula C4H9HgNO2S, charge 0; SMILES C[Hg]SC[C@H]([NH3+])C(=O)[O-]
- L-methionine [L-methionine zwitterion] (inside): CHEBI:57844; formula C5H11NO2S, charge 0; SMILES CSCC[C@H]([NH3+])C(=O)[O-]
Right side:
- S-methylmercury-L-cysteine [methylmercury L-cysteine zwitterion] (inside): CHEBI:190186; formula C4H9HgNO2S, charge 0; SMILES C[Hg]SC[C@H]([NH3+])C(=O)[O-]
- L-methionine [L-methionine zwitterion] (outside): CHEBI:57844; formula C5H11NO2S, charge 0; SMILES CSCC[C@H]([NH3+])C(=O)[O-]
Reaction SMILES (left to right): C[Hg]SC[C@H]([NH3+])C(=O)[O-].CSCC[C@H]([NH3+])C(=O)[O-]>>C[Hg]SC[C@H]([NH3+])C(=O)[O-].CSCC[C@H]([NH3+])C(=O)[O-]
Status: approved, transport across a membrane, chemically balanced.

Enzymes curated in Swiss-Prot (9 proteins, 5 organisms):
- Homo sapiens (Human): SLC7A5, Large neutral amino acids transporter small subunit 1 (Q01650; experimental; PMID:12117417); SLC7A8, Large neutral amino acids transporter small subunit 2 (Q9UHI5; experimental; PMID:12117417)
- Mus musculus (Mouse): Slc7a8, Large neutral amino acids transporter small subunit 2 (Q9QXW9; by similarity); Slc7a5, Large neutral amino acids transporter small subunit 1 (Q9Z127; by similarity)
- Oryctolagus cuniculus (Rabbit): SLC7A5, Large neutral amino acids transporter small subunit 1 (Q7YQK4; by similarity); SLC7A8, Large neutral amino acids transporter small subunit 2 (Q9N1Q4; by similarity)
- Pongo abelii (Sumatran orangutan) (Pongo pygmaeus abelii): SLC7A8, Large neutral amino acids transporter small subunit 2 (Q5RAE3; by similarity)
- Rattus norvegicus (Rat): Slc7a5, Large neutral amino acids transporter small subunit 1 (Q63016; by similarity); Slc7a8, Large neutral amino acids transporter small subunit 2 (Q9WVR6; by similarity)

Literature: PMID:12117417
